Pathway: lipid IV(A) biosynthesis
Organism: Polynucleobacter necessarius subsp. necessarius (strain STIR1)

Class: Glycolipid biosynthesis

Sub-pathway: lipid IV(A) from (3R)-3-hydroxytetradecanoyl-[acyl-carrier-protein] and UDP-N-acetyl-alpha-D-glucosamine
Step 1 of 6: Acyl-[acyl-carrier-protein]--UDP-N-acetylglucosamine O-acyltransferase, gene lpxA (Pnec_0519), UniProt B1XTV5, EC 2.3.1.129
  a (3R)-hydroxyacyl-[ACP] + UDP-N-acetyl-alpha-D-glucosamine = a UDP-3-O-[(3R)-3-hydroxyacyl]-N-acetyl-alpha-D-glucosamine + holo-[ACP] [RHEA:67812]
  Location: Cytoplasm
  Evidence for the pathway: by sequence model
Step 2 of 6: UDP-3-O-acyl-N-acetylglucosamine deacetylase, gene lpxC (Pnec_0188), UniProt B1XT16, EC 3.5.1.108
  a UDP-3-O-[(3R)-3-hydroxyacyl]-N-acetyl-alpha-D-glucosamine + H2O = a UDP-3-O-[(3R)-3-hydroxyacyl]-alpha-D-glucosamine + acetate [RHEA:67816]
  Cofactors: Zn(2+)
  Function: Catalyzes the hydrolysis of UDP-3-O-myristoyl-N-acetylglucosamine to form UDP-3-O-myristoylglucosamine and acetate, the committed step in lipid A biosynthesis.
  Evidence for the pathway: by sequence model
Step 6 of 6: Tetraacyldisaccharide 4'-kinase, gene lpxK (Pnec_0312), UniProt B1XTC8, EC 2.7.1.130
  a lipid A disaccharide + ATP = a lipid IVA + ADP + H(+) [RHEA:67840]
  Evidence for the pathway: by sequence model
